A compound

## Properties
* Formula: C4H6N2O3R2

## Reactions
* ATP + this compound <=> ADP + Phospho-beta-adrenergic receptor (R03274, EC 2.7.11.15)

Name of this compound: beta-Adrenergic receptor
KEGG compound C01141
Also called: [beta-Adrenergic receptor]

## Comment
* Generic compound in reaction hierarchy

## Cross-references
* PubChem: 4372
